Pathway figure: Crossroads between Zinc and Steroidal Implant-Induced Growth of Beef Cattle
Paper: The Crossroads between Zinc and Steroidal Implant-Induced Growth of Beef Cattle. Elizabeth M. Messersmith, et al. Animals (Basel). 2021 Jul;11(7):1914. PMC8300159, F1
Text mining of the figure suggests these Homo sapiens genes: GPER1, HBEGF, MMP9, MMP2, EGFR, IGF1, IGF1R, PDK1

Caption: Proposed physiological pathway interactions of combination E2 + TBA steroidal implants and Zn in skeletal muscle cells as discussed in this review. Specific focus is placed on the genomic and non-genomic steroid hormone pathways, protein and DNA synthesis pathway, and the corresponding points at which evidence suggests Zn interacts with these pathways. Definitions: AKT (Protein kinase B), Androgen GPR (Androgen specific G protein-coupled receptor), E2 (Estradiol), EGFR (Epidermal growth factor receptor), ERK (Extracellular signal-regulated kinase), GPER-1 (G protein-coupled estrogen receptor 1), hbEGF (Heparin binding epidermal growth factor-like growth factor), IGF-1 (Insulin-like growth factor 1), IGF1R (Insulin-like growth factor 1 receptor), IRS (Insulin receptor substrate), MMP2/9 (Matrix metalloproteinase 2/9), mTOR (Mammalian target of rapamycin), mTORC1 (Mammalian target of rapamycin 1), mTORC2 (Mammalian target of rapamycin 2), PDK1 (Phosphoinositide-dependent kinase-1), PI3K (Phosphoinositide 3-kinases), RAS (Ras family of related GTPase proteins), SR (Sarcoplasmic reticulum), TBA (Trenbolone acetate), ZIP7 (Zinc transporter SLC39a7), ZIP8 (Zinc transporter SLC39a8), ZIP14 (Zinc transport SLC39a14).
